Organism: Homo sapiens
Source: UniProt family, family

Members (6):
1. REEP1, REEP2, REEP3, REEP4, REEP5, REEP6

Category: DP1